# Delta-aminolevulinic acid dehydratase (HEM2, YGL040C, UniProt P05373); also called ALADH, Porphobilinogen synthase

Organism: Saccharomyces cerevisiae S288C
EC: 4.2.1.24
General function: Involved in porphobilinogen synthase activity
Specific function: Catalyzes an early step in the biosynthesis of tetrapyrroles. Binds two molecules of 5-aminolevulinate per subunit, each at a distinct site, and catalyzes their condensation to form porphobilinogen

## Reactions
5-Aminolevulinic acid => water + Porphobilinogen + hydron

## Pathways
Porphyrin and chlorophyll metabolism (ec00860)

## Metabolites
5-Aminolevulinic acid; Porphobilinogen; hydron; water

## Gene Ontology
Function: ion binding; cation binding; metal ion binding; carbon-oxygen lyase activity; hydro-lyase activity; porphobilinogen synthase activity; catalytic activity; lyase activity; binding
Process: cellular biosynthetic process; heterocycle biosynthetic process; tetrapyrrole biosynthetic process; metabolic process; biosynthetic process

## References
PMID 2445751, PMID 9169869, PMID 17322287, PMID 9234674, PMID 14562106, PMID 18407956, PMID 9406553, PMID 10386874, PMID 10739915, PMID 11513881, PMID 11545591